Candidate Homo sapiens genes, from OCR of the figure and alias matching: CD28, ATF2, IRF4, BATF
Candidate Mus musculus genes, from OCR of the figure and alias matching: Cd28, Irf4, Batf

Caption: (A) c-Jun/activator protein-1 (AP-1) regulation and biological activity. (A) c-Jun/AP-1 regulation via phosphorylation: application of various extracellular stimuli (UV irradiation, cytokines, growth factors, stress and CD8 signaling) activates JNK of the MAPK pathway through phosphorylation. Activated JNK (p-JNK) potentiates c-Jun via phosphorylation at sites in the N-terminal domain, which triggers either homodimerization of c-Jun or heterodimerization with c-Fos. P-JNK also phosphorylates/activates ATF-2 which forms dimers with c-Jun. The dimers bind to TRE elements along with co-factors (not shown) in order to activate transcription of the c-jun gene, thereby setting up an auto-regulatory mechanism of c-Jun/AP-1. On the other hand, GSK-3 phosphorylates c-Jun at sites in the C-terminal domain, thus, reducing respective gene transcription. (B) c-Jun/AP-1 biological outputs: in different types of mammal cells, c-Jun/AP-1 binds to TRE elements, along with co-factors (co-activators or co-repressors), in order to activate transcription of genes that regulate proliferation, differentiation, apoptosis, survival, migration of normal and malignant cells, as well as immune checkpoint function for cells of the immune system (upper scheme). In T cells, c-Jun/AP-1 forms ternary complexes with NFAT and binds NFAT/AP-1 composite sites present in the regulatory regions of cytokines and effector genes (middle scheme). In CD8 T cells, Jun/BATF form ternary complexes with IRF4 and AICE composite sites present in the regulatory regions of genes controlling effector differentiation of Ag-activated CD8 T cells (lower scheme).
Paper: The Multifaceted Output of c-Jun Biological Activity: Focus at the Junction of CD8 T Cell Activation and Exhaustion. Athanasios G. Papavassiliou, et al. Cells. 2020 Nov;9(11):2470. PMC7697663, F1
Pathway figure: c-Jun/activator protein-1 (AP-1) regulation and biological activity
